EC 2.1.1.34: tRNA (guanosine18-2'-O)-methyltransferase (BRENDA) (part 1 of 2)
Synonyms: methyltransferase, transfer ribonucleate guanosine 2'-, S-adenosyl-L-methionine:tRNA (guanosine-2'-O-)-methyltransferase, SpoU, transfer ribonucleate guanosine 2'-methyltransferase, transfer RNA (Gm18) methyltransferase, TrmH, tRNA (Gm18) 2'-O-methyltransferase, tRNA (Gm18) methyltransferase, tRNA (guanosine-2'-O-)-methyltransferase, tRNA Gm18 methyltransferase, tRNA guanosine 2'-methyltransferase

Gefter, M.L. The in vitro synthesis of 2-methylguanosine and 2-methylthio 6N(gamma,gamma, dimethylallyl)adenosine in transfer RNA of Escherichia coli (1969), Biochem. Biophys. Res. Commun., 36, 435-441.
Organisms: Escherichia coli, Escherichia coli CA274
Substrates and products: transfers a methyl group to the 2'-hydroxy group of a guanosine residue of a GG-sequence in methyl-deficient tRNATyr from E. coli 58-161 [Escherichia coli, Escherichia coli CA274]; S-adenosyl-L-methionine + guanosine18 in tRNA -> S-adenosyl-L-homocysteine + 2'-O-methylguanosine18 in tRNA (unmethylated tRNATyr) [Escherichia coli, Escherichia coli CA274]; S-adenosyl-L-methionine + guanosine18 in tRNA -> S-adenosyl-L-homocysteine + 2'-O-methylguanosine18 in tRNA (methyl group acceptors from E. coli: methyl deficient tRNATyr, tRNAPhe, tRNAfMet) [Escherichia coli, Escherichia coli CA274]; S-adenosyl-L-methionine + tRNA -> S-adenosyl-L-homocysteine + 2-methylthio N6(gamma,gamma,dimethylallyl)adenosine in tRNA (in vitro) [Escherichia coli, Escherichia coli CA274]
pH optimum: 8 (assay at) [Escherichia coli]
Temperature optimum: 37 °C (assay at) [Escherichia coli]

Kumagai, I.; Watanabe, K.; Oshima, T. A thermostable tRNA (guanosine-2)-methyltransferase from Thermus thermophilus HB27 and the effect of ribose methylation on the conformational stability of tRNA (1982), J. Biol. Chem., 257, 7388-7395.
Organisms: Thermus thermophilus, Thermus thermophilus HB27 / ATCC BAA-163 / DSM 7039
Protein: high growth temperature enhances activity [Thermus thermophilus]
Natural substrates and products: S-adenosyl-L-methionine + guanosine18 in tRNATyr -> S-adenosyl-L-homocysteine + 2'-O-methylguanosine18 in tRNATyr (involved in post-transcriptional tRNA modification) [Thermus thermophilus, Thermus thermophilus HB27 / ATCC BAA-163 / DSM 7039]
Substrates and products: specifically methylates guanosine at position 18 in the D-loop of tRNAPhe from E. coli [Thermus thermophilus, Thermus thermophilus HB27 / ATCC BAA-163 / DSM 7039]; S-adenosyl-L-methionine + guanosine18 in Escherichia coli tRNA-Phe -> S-adenosyl-L-homocysteine + 2'-O-methylguanosine18 in Escherichia coli tRNA-Phe [Thermus thermophilus]; S-adenosyl-L-methionine + guanosine18 in tRNA -> S-adenosyl-L-homocysteine + 2'-O-methylguanosine18 in tRNA (methylation at 2'-OH specifically of unmodified G18 of the ribose in the D-loop of tRNA) [Thermus thermophilus, Thermus thermophilus HB27 / ATCC BAA-163 / DSM 7039]; S-adenosyl-L-methionine + guanosine18 in tRNA -> S-adenosyl-L-homocysteine + 2'-O-methylguanosine18 in tRNA (methyl group acceptor from yeast: tRNAPhe) [Thermus thermophilus, Thermus thermophilus HB27 / ATCC BAA-163 / DSM 7039]; S-adenosyl-L-methionine + guanosine18 in tRNA -> S-adenosyl-L-homocysteine + 2'-O-methylguanosine18 in tRNA (methyl group acceptors from E. coli: methyl deficient tRNATyr, tRNAPhe, tRNAfMet) [Thermus thermophilus, Thermus thermophilus HB27 / ATCC BAA-163 / DSM 7039]
Metals and ions: Mg2+ (activation, 5 mM) [Thermus thermophilus]
Activators (+): spermine (activation, 5 mM) [Thermus thermophilus]
Inhibitors (-): S-adenosyl-L-homocysteine (strong, product inhibition, competitive) [Thermus thermophilus]
KM: 0.00001 mM for guanosine18 in Escherichia coli tRNA-Phe [Thermus thermophilus]; 0.00047 mM for S-adenosyl-L-methionine [Thermus thermophilus]
Specific activity: 0.0071 µmol/min/mg [Thermus thermophilus]
Subunits: monomer (1 * 21000, SDS-PAGE) [Thermus thermophilus]
Molecular weight: 20000 Da (gel filtration) [Thermus thermophilus]; 21000 Da (1 * 21000, SDS-PAGE) [Thermus thermophilus]
pH optimum: 7.2-7.5 [Thermus thermophilus]
Temperature optimum: 65 °C (assay at) [Thermus thermophilus]
Thermal stability: 80 °C (about 90% of original activity retained after 20 min in the presence of 10% v/v glycerol at pH 7.5) [Thermus thermophilus]; 90 °C (t1/2: 20 min) [Thermus thermophilus]
Stability: urea, stable to 6 M [Thermus thermophilus]
Purification: affinity chromatography on S-adenosyl-L-homocysteine-Sepharose, elution with 6 M urea [Thermus thermophilus]

Matsumoto, T.; Watanabe, K.; Ohta, T. Recognition mechanism of tRNA with tRNA(guanosine-2)methyltransferase from Thermus thermophilus HB 27 (1984), Nucleic Acids Symp. Ser., 15, 131-134.
Organisms: Thermus thermophilus, Thermus thermophilus HB27 / ATCC BAA-163 / DSM 7039
Reaction and mechanism: S-adenosyl-L-methionine + guanosine18 in tRNA = S-adenosyl-L-homocysteine + 2'-O-methylguanosine18 in tRNA (substrate recognition sites and mechanism) [Thermus thermophilus]
Substrates and products: specifically methylates guanosine at position 18 in the D-loop of tRNAPhe from E. coli [Thermus thermophilus, Thermus thermophilus HB27 / ATCC BAA-163 / DSM 7039]; S-adenosyl-L-methionine + guanosine18 in tRNA -> S-adenosyl-L-homocysteine + 2'-O-methylguanosine18 in tRNA (methylation at 2'-OH specifically of unmodified G18 of the ribose in the D-loop of tRNA) [Thermus thermophilus, Thermus thermophilus HB27 / ATCC BAA-163 / DSM 7039]; S-adenosyl-L-methionine + guanosine18 in tRNA -> S-adenosyl-L-homocysteine + 2'-O-methylguanosine18 in tRNA (methyl group acceptor from yeast: tRNAPhe) [Thermus thermophilus, Thermus thermophilus HB27 / ATCC BAA-163 / DSM 7039]; S-adenosyl-L-methionine + guanosine18 in tRNA -> S-adenosyl-L-homocysteine + 2'-O-methylguanosine18 in tRNA (methyl group acceptors from E. coli: methyl deficient tRNATyr, tRNAPhe, tRNAfMet) [Thermus thermophilus, Thermus thermophilus HB27 / ATCC BAA-163 / DSM 7039]
Molecular weight: 21000 Da (gel filtration) [Thermus thermophilus]
Temperature optimum: 60 °C (yeast tRNAPhe) [Thermus thermophilus]; 65 °C (Escherichia coli tRNAfMet) [Thermus thermophilus]
Thermal stability: 80 °C [Thermus thermophilus]

Hori, H.; Matsumoto, T.; Watanabe, K.; Ohta, T.; Miura, K. Two types of tRNA(Gm)methylase found in extreme thermophile, Thermus thermophilus strains HB 8 and HB 27 (1985), Nucleic Acids Symp. Ser., 16, 225-228.
Organisms: Thermus thermophilus, Thermus thermophilus HB27 / ATCC BAA-163 / DSM 7039, Thermus thermophilus HB8 / ATCC 27634 / DSM 579
Substrates and products: specifically methylates guanosine at position 18 in the D-loop of tRNAPhe from E. coli [Thermus thermophilus, Thermus thermophilus HB27 / ATCC BAA-163 / DSM 7039, Thermus thermophilus HB8 / ATCC 27634 / DSM 579]; S-adenosyl-L-methionine + guanosine18 in tRNA -> S-adenosyl-L-homocysteine + 2'-O-methylguanosine18 in tRNA (methylation at 2'-OH specifically of unmodified G18 of the ribose in the D-loop of tRNA) [Thermus thermophilus, Thermus thermophilus HB27 / ATCC BAA-163 / DSM 7039, Thermus thermophilus HB8 / ATCC 27634 / DSM 579]; S-adenosyl-L-methionine + guanosine18 in tRNA -> S-adenosyl-L-homocysteine + 2'-O-methylguanosine18 in tRNA (methyl group acceptor from yeast: tRNAPhe) [Thermus thermophilus, Thermus thermophilus HB27 / ATCC BAA-163 / DSM 7039, Thermus thermophilus HB8 / ATCC 27634 / DSM 579]
Temperature optimum: 60 °C (yeast tRNAPhe) [Thermus thermophilus]
Temperature range: 40-80 °C (strain HB 8 shows 80% activity at 40°C, strain HB 27 shows 60% activity) [Thermus thermophilus]
Thermal stability: 40 °C (Thermus thermophilus strain HB27: 40% of maximal activity, strain HB8: 80% of maximal activity) [Thermus thermophilus]

Matsumoto, T.; Ohta, T.; Kumagai, I.; Oshima, T.; Murao, K.; Hasegawa, T.; Ishikura, H.; Watanabe, K. A thermostable Gm-methylase recognizes the tertiary structure of tRNA (1987), J. Biochem., 101, 1191-1198.
Organisms: Thermus thermophilus, Thermus thermophilus HB27 / ATCC BAA-163 / DSM 7039
Reaction and mechanism: S-adenosyl-L-methionine + guanosine18 in tRNA = S-adenosyl-L-homocysteine + 2'-O-methylguanosine18 in tRNA (substrate recognition sites and mechanism) [Thermus thermophilus]
Substrates and products: specifically methylates guanosine at position 18 in the D-loop of tRNAPhe from E. coli [Thermus thermophilus, Thermus thermophilus HB27 / ATCC BAA-163 / DSM 7039]; S-adenosyl-L-methionine + guanosine18 in tRNA -> S-adenosyl-L-homocysteine + 2'-O-methylguanosine18 in tRNA (methyl group acceptor from yeast: tRNAPhe) [Thermus thermophilus, Thermus thermophilus HB27 / ATCC BAA-163 / DSM 7039]; S-adenosyl-L-methionine + guanosine18 in tRNA -> S-adenosyl-L-homocysteine + 2'-O-methylguanosine18 in tRNA (methyl group acceptors from E. coli: methyl deficient tRNATyr, tRNAPhe, tRNAfMet) [Thermus thermophilus, Thermus thermophilus HB27 / ATCC BAA-163 / DSM 7039]; S-adenosyl-L-methionine + guanosine18 in tRNA -> S-adenosyl-L-homocysteine + 2'-O-methylguanosine18 in tRNA (methyl group acceptors from Bacillus subtilis: tRNAVal, tRNALys, tRNAThr, tRNALeu) [Thermus thermophilus, Thermus thermophilus HB27 / ATCC BAA-163 / DSM 7039]
Temperature optimum: optimal temperature for methylation is ca. 20°C lower than the melting temperature of the tRNA, overview [Thermus thermophilus]; 45 °C (Bacillus subtilis tRNALeu) [Thermus thermophilus]; 55 °C (Bacillus subtilis tRNAThr) [Thermus thermophilus]; 60 °C (Bacillus subtilis tRNALys) [Thermus thermophilus]; 60 °C (yeast tRNAPhe) [Thermus thermophilus]; 65 °C (Bacillus subtilis tRNAVal) [Thermus thermophilus]; 65 °C (Escherichia coli tRNAfMet) [Thermus thermophilus]
Temperature range: 55-75 °C (about half-maximal activity at 55°C and 75°C, Escherichia coli tRNAfMet) [Thermus thermophilus]; 55-68 °C (about half-maximal activity at 55°C and 68°C, yeast tRNAPhe) [Thermus thermophilus]
Thermal stability: 60 °C (stable below, tRNAPhe) [Thermus thermophilus]; 70 °C (stable below, tRNAMet) [Thermus thermophilus]

Matsumoto, T.; Nishikawa, K.; Hori, H.; Ohta, T.; Miura, K.; Watanabe, K. Recognition sites of tRNA by a thermostable tRNA(guanosine-2-)-methyltransferase from Thermus thermophilus HB27 (1990), J. Biochem., 107, 331-338.
Organisms: Thermus thermophilus, Thermus thermophilus HB27 / ATCC BAA-163 / DSM 7039
Reaction and mechanism: S-adenosyl-L-methionine + guanosine18 in tRNA = S-adenosyl-L-homocysteine + 2'-O-methylguanosine18 in tRNA (substrate recognition sites and mechanism) [Thermus thermophilus]
Substrates and products: S-adenosyl-L-methionine + guanosine18 in tRNA -> S-adenosyl-L-homocysteine + 2'-O-methylguanosine18 in tRNA (methyl group acceptor from yeast: tRNAPhe) [Thermus thermophilus, Thermus thermophilus HB27 / ATCC BAA-163 / DSM 7039]; S-adenosyl-L-methionine + guanosine18 in tRNA -> S-adenosyl-L-homocysteine + 2'-O-methylguanosine18 in tRNA (methyl group acceptors from E. coli: methyl deficient tRNATyr, tRNAPhe, tRNAfMet) [Thermus thermophilus, Thermus thermophilus HB27 / ATCC BAA-163 / DSM 7039]

Hori, H.; Yamazaki, N.; Matsumoto, T.; Watanabe, Y.I.; Ueda, T.; Nishikawa, K.; Kumagai, I.; Watanabe, K. Substrate recognition of tRNA (guanosine-2'-)-methyltransferase from Thermus thermophilus HB27 (1998), J. Biol. Chem., 273, 25721-25727.
Organisms: Thermus thermophilus, Thermus thermophilus HB27 / ATCC BAA-163 / DSM 7039
Reaction and mechanism: S-adenosyl-L-methionine + guanosine18 in tRNA = S-adenosyl-L-homocysteine + 2'-O-methylguanosine18 in tRNA (substrate recognition sites and mechanism) [Thermus thermophilus]; S-adenosyl-L-methionine + guanosine18 in tRNA = S-adenosyl-L-homocysteine + 2'-O-methylguanosine18 in tRNA (G18, G19 and the D-stem of the tRNA are required for Gm-methylase recognition) [Thermus thermophilus]
Substrates and products: specifically methylates guanosine at position 18 in the D-loop of tRNAPhe from E. coli [Thermus thermophilus, Thermus thermophilus HB27 / ATCC BAA-163 / DSM 7039]; S-adenosyl-L-methionine + Escherichia coli tRNA-Met -> S-adenosyl-L-homocysteine + 2'-O-methylguanosine18 in Escherichia coli tRNA-Met [Thermus thermophilus]; S-adenosyl-L-methionine + guanosine18 in Escherichia coli tRNA-Ile -> S-adenosyl-L-homocysteine + 2'-O-methylguanosine18 in Escherichia coli tRNA-Ile [Thermus thermophilus]; S-adenosyl-L-methionine + guanosine18 in Escherichia coli tRNA-Phe -> S-adenosyl-L-homocysteine + 2'-O-methylguanosine18 in Escherichia coli tRNA-Phe [Thermus thermophilus]; S-adenosyl-L-methionine + guanosine18 in tRNA -> S-adenosyl-L-homocysteine + 2'-O-methylguanosine18 in tRNA (methylation at 2'-OH specifically of unmodified G18 of the ribose in the D-loop of tRNA) [Thermus thermophilus, Thermus thermophilus HB27 / ATCC BAA-163 / DSM 7039]; S-adenosyl-L-methionine + guanosine18 in tRNA -> S-adenosyl-L-homocysteine + 2'-O-methylguanosine18 in tRNA (methyl group acceptor from yeast: tRNAPhe) [Thermus thermophilus, Thermus thermophilus HB27 / ATCC BAA-163 / DSM 7039]; S-adenosyl-L-methionine + guanosine18 in tRNA -> S-adenosyl-L-homocysteine + 2'-O-methylguanosine18 in tRNA (substrate tRNAs from E. coli, yeast, Bacillus subtilis) [Thermus thermophilus, Thermus thermophilus HB27 / ATCC BAA-163 / DSM 7039]; S-adenosyl-L-methionine + guanosine18 in yeast tRNA-Phe -> S-adenosyl-L-homocysteine + 2'-O-methylguanosine18 in yeast tRNA-Phe [Thermus thermophilus, Thermus thermophilus HB27 / ATCC BAA-163 / DSM 7039]
Inhibitors (-): DELTAD-arm (tRNAPhe variant from yeast with a modification in the D-stem, inhibition) [Thermus thermophilus]; G18A (tRNAPhe variant from yeast with an exchange of G to A at position 18, inhibition) [Thermus thermophilus]
Ki: 0.00079 mM for G18A [Thermus thermophilus]; 0.00205 mM for DELTAD-arm [Thermus thermophilus]
KM: overview: Km of 28 tRNAPhe variants from yeast [Thermus thermophilus]; 0.000005 mM for guanosine18 in Escherichia coli tRNA-Met [Thermus thermophilus]; 0.000005 mM for guanosine18 in yeast tRNA-Phe (below) [Thermus thermophilus]; 0.000006 mM for Escherichia coli tRNA-Ile [Thermus thermophilus]; 0.00001 mM for guanosine18 in Escherichia coli tRNA-Phe [Thermus thermophilus]
Temperature optimum: 65 °C (assay at) [Thermus thermophilus]

Hori, H.; Yamazaki, N.; Matsumoto, T.; Ueda, T.; Nishikawa, K.; Izumi, K.; Watanabe, K. Essentially minimal sequence for substrate recognition by tRNA (guanosine-2')-methyltransferase from Thermus thermophilus HB27 (1997), Nucleic Acids Symp. Ser., 37, 189-190.
Organisms: Thermus thermophilus, Thermus thermophilus HB27 / ATCC BAA-163 / DSM 7039
Reaction and mechanism: S-adenosyl-L-methionine + guanosine18 in tRNA = S-adenosyl-L-homocysteine + 2'-O-methylguanosine18 in tRNA (G18, G19 and the D-stem of the tRNA are required for Gm-methylase recognition) [Thermus thermophilus]
Substrates and products: S-adenosyl-L-methionine + guanosine18 in tRNA -> S-adenosyl-L-homocysteine + 2'-O-methylguanosine18 in tRNA (methyl group acceptor from yeast: tRNAPhe) [Thermus thermophilus, Thermus thermophilus HB27 / ATCC BAA-163 / DSM 7039]

Hori, H.; Suzuki, T.; Sugawara, K.; Inoue, Y.; Shibata, T.; Kuramitsu, S.; Yokoyama, S.; Oshima, T.; Watanabe, K. Identification and characterization of tRNA (Gm18) methyltransferase from Thermus thermophilus HB8: domain structure and conserved amino acid sequence motifs (2002), Genes Cells, 7, 259-272.
Organisms: Thermus thermophilus
Protein: trmH (Q9FAC4)
Reaction and mechanism: S-adenosyl-L-methionine + guanosine18 in tRNA = S-adenosyl-L-homocysteine + 2'-O-methylguanosine18 in tRNA (methylation site)
Substrates and products: S-adenosyl-L-methionine + guanosine18 in tRNA -> S-adenosyl-L-homocysteine + 2'-O-methylguanosine18 in tRNA (methylation at 2'-OH specifically of unmodified G18 of the ribose in the D-loop of tRNA); S-adenosyl-L-methionine + guanosine18 in yeast tRNA-Phe -> S-adenosyl-L-homocysteine + 2'-O-methylguanosine18 in yeast tRNA-Phe
KM: 0.00001 mM for guanosine18 in yeast tRNA-Phe
Cloning: expression in Escherichia coli with and without His-tag, amino acid sequence analysis and comparison
Purification: native and recombinant from Escherichia coli
Names used: tRNA (Gm18) methyltransferase

Persson, B.C.; Jager, G.; Gustafsson, C. The spoU gene of Escherichia coli, the fourth gene of the spoT operon, is essential for tRNA (Gm18) 2'-O-methyltransferase activity (1997), Nucleic Acids Res., 25, 4093-4097.
Organisms: Escherichia coli
Protein: diverse strains
Variants: spoU gene mutant contains no residue 18, shows no activity but does not influence growth rate
Cloning: DNA and amino acid sequence analysis of spoU gene, encodes tRNA (Gm18) 2'-O-methyltransferase
Names used: tRNA (Gm18) 2'-O-methyltransferase

Hori, H.; Kubota, S.; Watanabe, K.; Kim, J.M.; Ogasawara, T.; Sawasaki, T.; Endo, Y. Aquifex aeolicus tRNA (Gm18) methyltransferase has unique substrate specificity: tRNA recognition mechanism of the enzyme (2003), J. Biol. Chem., 278, 25081-25090.
Organisms: Aquifex aeolicus
Protein: trmH (O67577) (subgroup of type II enzyme)
Substrates and products: recognition region is included within the D-arm structure of tRNA-Leu, a bulge is essentially required. 4 base pairs within the D-stem enhance methyl acceptance activity. Py16Py17G18G19 sequence is important for efficient methyl tranfer; S-adenosyl-L-methionine + tRNA -> S-adenosyl-L-homocysteine + tRNA containing 2'-O-methylguanine
KM: kinetic parameters of chimeric tRNA transcripts

Watanabe, K.; Nureki, O.; Fukai, S.; Ishii, R.; Okamoto, H.; Yokoyama, S.; Endo, Y.; Hori, H. Roles of conserved amino acid sequence motifs in the SpoU (TrmH) RNA methyltransferase family (2005), J. Biol. Chem., 280, 10368-10377.
Organisms: Thermus thermophilus
Substrates and products: enzyme hydroxylates guanosine at postion 18 in tRNA; S-adenosyl-L-methionine + yeast tRNA-Phe -> S-adenosyl-L-homocysteine + yeast tRNA-Phe containing 2'-O-methylguanine
KM: 0.01 mM for S-adenosyl-L-methionine (pH 7.5, 50°C, wild-type); 0.011 mM for S-adenosyl-L-methionine (pH 7.5, 50°C, mutant S150C); 0.014 mM for S-adenosyl-L-methionine (pH 7.5, 50°C, mutant E124D); 0.014 mM for S-adenosyl-L-methionine (pH 7.5, 50°C, mutant P143Q); 0.037 mM for S-adenosyl-L-methionine (pH 7.5, 50°C, mutant S150T); 0.051 mM for S-adenosyl-L-methionine (pH 7.5, 50°C, mutant S37G); 0.083 mM for S-adenosyl-L-methionine (pH 7.5, 50°C, mutant N35A); 0.67 mM for S-adenosyl-L-methionine (pH 7.5, 50°C, mutant N35D); 0.92 mM for S-adenosyl-L-methionine (pH 7.5, 50°C, mutant R41M); 2.1 mM for S-adenosyl-L-methionine (pH 7.5, 50°C, mutant N35Q)
Variants: E124A (extensive structural alterations compared to wild-type, marked decrease in activity); E124D (small increase in Km-value); E124Q (no enzymic activity); N152A (extensive structural alterations compared to wild-type, marked decrease in activity); N152D (no enzymic activity); N152E (no enzymic activity); N35A (marked decrease in methyl transfer activity); N35D (marked decrease in Km-value for tRNA, low affinity for S-adenosyl-L-homocysteine); N35Q (dramatic increase in Km-value); P143Q (small increase in Km-value); R41M (large increase in Km-value); S150C (Km-value similar to wild-type, decrease in Vmax); S150T (4fold increase in Km-value); S37G (5fold increase in Km-value)
pI: 9.63
Names used: SpoU; TrmH

Nureki, O.; Watanabe, K.; Fukai, S.; Ishii, R.; Endo, Y.; Hori, H.; Yokoyama, S. Deep knot structure for construction of active site and cofactor binding site of tRNA modification enzyme (2004), Structure, 12, 593-602.
Organisms: Thermus thermophilus
Protein: trmH (Q9FAC4)
Reaction and mechanism: S-adenosyl-L-methionine + guanosine18 in tRNA = S-adenosyl-L-homocysteine + 2'-O-methylguanosine18 in tRNA (mechanism, upon binding of guanine 18, a RNA main chain phosphate group activates R41, which then deprotonates the 2'-OH-group for methylation)
Substrates and products: S-adenosyl-L-methionine + tRNA -> S-adenosyl-L-homocysteine + tRNA containing 2'-O-methylguanine
KM: 0.01 mM for S-adenosyl-L-methionine (pH 7.6, 50°C, mutant I142A); 0.01 mM for S-adenosyl-L-methionine (pH 7.6, 50°C, wild-type); 0.014 mM for S-adenosyl-L-methionine (pH 7.6, 50°C, mutant V128A); 0.017 mM for S-adenosyl-L-methionine (pH 7.6, 50°C, mutant T99A); 0.056 mM for S-adenosyl-L-methionine (pH 7.6, 50°C, mutant L151A); 0.13 mM for S-adenosyl-L-methionine (pH 7.6, 50°C, mutant L101A); 0.15 mM for S-adenosyl-L-methionine (pH 7.6, 50°C, mutant M144A); 0.3 mM for S-adenosyl-L-methionine (pH 7.6, 50°C, mutant R41K); 0.8 mM for S-adenosyl-L-methionine (pH 7.6, 50°C, mutant N152A); 1.7 mM for S-adenosyl-L-methionine (pH 7.6, 50°C, mutant S150A); 28 mM for S-adenosyl-L-methionine (pH 7.6, 50°C, mutant E124A)
Variants: E124A (13fold increase in Km-value); I142A (kinetic parameters comparable to wild-type); L101A (13fold increase in Km-value); L151A (5fold increase in Km-value); M144A (15fold increase in Km-value); N152A (80fold increase in Km-value); R41A (no enzymic activity); R41K (30fold increase in Km-value); S150A (large increase in Km-value); T99A (small increase in Km-value); V128A (small increase in Km-value)
Crystal structure: in complex with S-adenosyl-L-methionine

Pleshe, E.; Truesdell, J.; Batey, R.T. Structure of a class II TrmH tRNA-modifying enzyme from Aquifex aeolicus (2005), Acta Crystallogr. Sect. F, 61, 722-728.
Organisms: Aquifex aeolicus
Protein: trmH (O67577)
Subunits: homodimer (gel filtration)
Molecular weight: 54000 Da (gel filtration)
Crystal structure: by the hanging-drop method, at 1.85 A resolution, diffraction-quality crystals in the pH range 4.04.5, enzyme can not be crystallized with S-adenosyl-L-methionine or an analog in the active site
Cloning: into vector pThioHisB and transformed into Escherichia coli strain DH5alpha, overexpressed in Escherichia coli Rosetta(DE3)/pLysS cells
Purification: gel filtration, more than 99% pure
Application: analysis (reveals a fold typical of members of the SpoU clan of proteins, a subfamily of the alpha/beta-knot superfamily, with alpha-helical extensions at the N- and C-termini that are likely to be involved in tRNA binding)
Names used: TrmH

Watanabe, K.; Nureki, O.; Fukai, S.; Endo, Y.; Hori, H. Functional categorization of the conserved basic amino acid residues in TrmH (tRNA (Gm18) methyltransferase) enzymes (2006), J. Biol. Chem., 281, 34630-34639.
Organisms: Thermus thermophilus
Substrates and products: S-adenosyl-L-methionine + tRNA -> S-adenosyl-L-homocysteine + tRNA containing 2'-O-methylguanine
Activators (+): S-adenosyl-L-methionine (enhances the affinity for tRNA and induces formation of the tetramer structure)
KM: 0.017 mM for S-adenosyl-L-methionine (mutant K32A); 0.019 mM for S-adenosyl-L-methionine (mutant R19A); 0.02 mM for S-adenosyl-L-methionine (mutant R168A); 0.021 mM for S-adenosyl-L-methionine (mutant R166A); 0.021 mM for guanosine18 in tRNATyr (mutant R176A); 0.022 mM for guanosine18 in tRNATyr (mutant H71A); 0.023 mM for S-adenosyl-L-methionine (mutant R109A); 0.024 mM for S-adenosyl-L-methionine (mutant K90A); 0.024 mM for S-adenosyl-L-methionine (mutant R176A); 0.044 mM for S-adenosyl-L-methionine (mutant H71A); 0.045 mM for S-adenosyl-L-methionine (mutant L179Stop); 0.048 mM for guanosine18 in tRNATyr (mutant K90A); 0.053 mM for guanosine18 in tRNATyr (mutant R166A); 0.065 mM for guanosine18 in tRNATyr (mutant R168A); 0.067 mM for S-adenosyl-L-methionine (mutant H34A); 0.071 mM for S-adenosyl-L-methionine (mutant R8A); 0.076 mM for guanosine18 in tRNATyr (mutant R109A); 0.08 mM for guanosine18 in tRNATyr (mutant H34A); 0.087 mM for guanosine18 in tRNATyr (mutant L179Stop); 0.1 mM for guanosine18 in tRNATyr (mutant R19A); 0.12 mM for guanosine18 in tRNATyr (mutant K32A); 0.27 mM for guanosine18 in tRNATyr (mutant R8A)
Variants: H34A (no change of affinity for S-adenosyl-L-methionine and tRNA); H71A (has increased affinity for S-adenosyl-L-methionine, decreased affinity for tRNA); K32A (no change of affinity for S-adenosyl-L-methionine, decreased affinity for tRNA); K90A (no change of affinity for S-adenosyl-L-methionine, decreased affinity for tRNA); L179Stop (no change of affinity for S-adenosyl-L-methionine, markedly decreased affinity for tRNA); R109A (no change of affinity for S-adenosyl-L-methionine and slightly increased affinity for tRNA); R11A (has lost its affinity for S-adenosyl-L-methionine, decreased affinity for tRNA); R166A (no change of affinity for S-adenosyl-L-methionine, decreased affinity for tRNA); R168A (no change of affinity for S-adenosyl-L-methionine, decreased affinity for tRNA); R176A (no change of affinity for S-adenosyl-L-methionine, decreased affinity for tRNA); R19A (no change of affinity for S-adenosyl-L-methionine, decreased affinity for tRNA); R8A (no change of affinity for S-adenosyl-L-methionine, decreased affinity for tRNA)
Subunits: tetramer (gel shift assay)
Storage: -30 °C, Tris-HCl buffer, pH 7.5, 50% glycerol
Cloning: vector pET30aGm expressed in Escherichia coli
Purification: wild-type and mutants purified by gel filtration, mutants R11A and R166A purified by repeated ion-exchange chromatography, to homogeneity
Application: analysis (Arg-41 is the catalytic center, Lys-90, Arg-166, Arg-168, and Arg-176 are the initial sites of tRNA binding, Arg-8, Arg-19, and Lys-32 are required in the tRNA binding site for continuation the catalytic cycle, Arg-11-His-71-Met-147 interaction is involved in the structural element in release of S-adenosyl-L-homocysteine, His-34 plays a role in the assisted phosphate binding site, Arg-109 has an unknown function)
Names used: transfer RNA (Gm18) methyltransferase; TrmH

Watanabe, K.; Nureki, O.; Fukai, S.; Endo, Y.; Hori, H. Structural change of tRNA (Gm18) methyltransferase by binding of methyl donor analogues (2005), Nucleic Acids Symp. Ser., 49, 301-302.
Organisms: Thermus thermophilus, Thermus thermophilus HB8 / ATCC 27634 / DSM 579
Substrates and products: S-adenosyl-L-methionine + tRNA -> S-adenosyl-L-homocysteine + tRNA containing 2'-O-methylguanine [Thermus thermophilus, Thermus thermophilus HB8 / ATCC 27634 / DSM 579]
Variants: R14M (dissociation of subunits consistent with that from the wild-type enzyme) [Thermus thermophilus]
Subunits: homodimer (in the absence of S-adenosyl-L-methionine or S-adenosyl-L-homocysteine) [Thermus thermophilus]; monomer (addition of S-adenosyl-L-homocysteine causes the dissociation of subunits and gives rise to a monomer structure) [Thermus thermophilus]; tetramer (in the presence of S-adenosyl-L-methionine) [Thermus thermophilus]
Application: analysis (dissociation of tRNA from the tRNA-enzyme complex after the methyl-transfer reaction is caused by the dissociation of enzyme subunits) [Thermus thermophilus]
Names used: transfer RNA (Gm18) methyltransferase [Thermus thermophilus]; TrmH [Thermus thermophilus]; tRNA (Gm18) methyltransferase [Thermus thermophilus]

Iwashita, C.; Hori, H. Amount changes of tRNA modification enzymes in Thermus thermophilus HB8 cells according to culture temperatures (2006), Nucleic Acids Symp. Ser., 50, 247-248.
Organisms: Thermus thermophilus, Thermus thermophilus HB8 / ATCC 27634 / DSM 579
Temperature range: 52-79 °C (at 67°C content of the TrmH protein is ca. 1/5000 of the total proteins, content of the TrmH protein in 52°C cultured cells slightly decreases as compared with that in 67°C cultured cells, TrmH contents in cells cultured at 75 or 79°C are similar to that at 67°C) [Thermus thermophilus]
Application: analysis (through the log phase, the content of the TrmH protein is not changed obviously, but in the stationary phase, the content of the TrmH protein is slowly reduced) [Thermus thermophilus]
Names used: TrmH [Thermus thermophilus]; tRNA (Gm18) methyltransferase [Thermus thermophilus]

Ochi, A.; Makabe, K.; Kuwajima, K.; Hori, H. Flexible recognition of the tRNA G18 methylation target site by TrmH methyltransferase through first binding and induced fit processes (2010), J. Biol. Chem., 285, 9018-9029.
Organisms: Thermus thermophilus
Substrates and products: yeast tRNAPhe mutant transcripts are prepared in which the modification site and/or other nucleotides in the D-loop are substituted by dG, inosine, or other nucleotides. Sites of methylation are confirmed with RNA sequencing or primer extension. Although the G18G19 sequence is not essential for methylation by TrmH, disruption of G18G19 severely reduces the efficiency of methyl transfer. There is strict recognition of guanosine by TrmH, in that methylation occurs at the adjacent G19 when the G18 is replaced by dG or adenosine. The fact that TrmH methylates guanosine in D-loops from 4 to 12 nucleotides in length suggests that selection of the position of guanosine within the D-loop is relatively flexible; S-adenosyl-L-methionine + guanosine18 in yeast tRNAPhe mutant transcript -> S-adenosyl-L-homocysteine + 2'-O-methylguanosine18 in yeast tRNAPhe mutant transcript; S-adenosyl-L-methionine + guanosine18 in yeast tRNAPhe-AGA mutant transcript -> S-adenosyl-L-homocysteine + 2'-O-methylguanosine18 in yeast tRNAPhe-AGA mutant transcript; S-adenosyl-L-methionine + guanosine18 in yeast tRNAPhe-dG18 mutant transcript -> S-adenosyl-L-homocysteine + 2'-O-methylguanosine18 in yeast tRNAPhe-dG18 mutant transcript; S-adenosyl-L-methionine + guanosine18 in yeast tRNAPhe-GAA mutant transcript -> S-adenosyl-L-homocysteine + 2'-O-methylguanosine18 in yeast tRNAPhe-GAA mutant transcript; S-adenosyl-L-methionine + guanosine18 in yeast tRNAPhe-GGA mutant transcript -> S-adenosyl-L-homocysteine + 2'-O-methylguanosine18 in yeast tRNAPhe-GGA mutant transcript; S-adenosyl-L-methionine + guanosine18 in yeast tRNAPhe-GUA mutant transcript -> S-adenosyl-L-homocysteine + 2'-O-methylguanosine18 in yeast tRNAPhe-GUA mutant transcript
KM: 0.000082 mM for guanosine18 in yeast tRNAPhe mutant transcript (pH and temperature not specified in the publication, Vmax: 3.1 micromol/mg/h); 0.0002 mM for guanosine18 in yeast tRNAPhe-GAA mutant transcript (pH and temperature not specified in the publication, Vmax: 0.135 micromol/mg/h); 0.000245 mM for guanosine18 in yeast tRNAPhe-GGA mutant transcript (pH and temperature not specified in the publication, Vmax: 1.2 micromol/mg/h); 0.0003 mM for guanosine18 in yeast tRNAPhe-GUA mutant transcript (pH and temperature not specified in the publication, Vmax: 0.18 micromol/mg/h); 0.00082 mM for guanosine18 in yeast tRNAPhe-dG18 mutant transcript (pH and temperature not specified in the publication, Vmax: 0.1 micromol/mg/h); 0.0125 mM for guanosine18 in yeast tRNAPhe-AGA mutant transcript (pH and temperature not specified in the publication, Vmax: 0.00675 micromol/mg/h)
Cloning: expressed in Escherichia coli
Names used: TrmH

Subramanian, M.; Srinivasan, T.; Sudarsanam, D. Examining the Gm18 and m(1)G modification positions in tRNA sequences (2014), Genomics Inform., 12, 71-75.
Organisms: Marinobacter nauticus, Marinomonas sp., Marinomonas sp. MWYL1, Nitrobacter hamburgensis
Substrates and products: S-adenosyl-L-methionine + guanosine18 in tRNA -> S-adenosyl-L-homocysteine + 2'-O-methylguanosine18 in tRNA (product: the organisms' tRNA contains a G residue at the 18th position adjacent to the anticodon loop, except tRNAMet, tRNAPro, and tRNAVal) [Nitrobacter hamburgensis, Marinobacter nauticus, Marinomonas sp., Marinomonas sp. MWYL1]
Names used: TrmH [Nitrobacter hamburgensis, Marinobacter nauticus, Marinomonas sp.]; tRNA Gm18 methyltransferase [Nitrobacter hamburgensis, Marinobacter nauticus, Marinomonas sp.]